MNXR200595: reaction in the MetaNetX namespace

Reaction: diphosphate + N6-[(2Z)-unsaturated long-chain fatty acyl]-N6-hydroxy-L-lysyl-[MbtE peptidyl-carrier protein] + AMP = a holo-[MbtE peptidyl-carrier protein] + N6-[(2Z)-unsaturated long-chain fatty acyl]-N6-hydroxy-L-lysine + ATP
Not balanced or not checked.
Compounds:
- diphosphate (MNXM11; chebi:33019), HO7P2, charge -3, SMILES [H]OP(=O)([O-])OP(=O)([O-])[O-]
- N6-[(2Z)-unsaturated long-chain fatty acyl]-N6-hydroxy-L-lysyl-[MbtE peptidyl-carrier protein] (MNXM1563008; metacycM:N-fatty-acyl-N-hydroxy-L-lysine-MbtE), C33H59N5O11PS*3, charge 0, SMILES [*]CCCCCCCCCC/C=C\C(=O)N(O)CCCC[C@H]([NH3+])C(=O)SCCNC(=O)CCNC(=O)[C@H](O)C(C)(C)COP(=O)([O-])OC[C@H](N[*])C([*])=O
- AMP (MNXM728294; chebi:456215), C10H12N5O7P, charge -2, SMILES NC1=NC=NC2=C1N=CN2[C@@H]1O[C@H](COP(=O)([O-])[O-])[C@@H](O)[C@H]1O
- a holo-[MbtE peptidyl-carrier protein] (MNXM1562983; metacycM:MbtE), C14H25N3O8PS*2, charge -1, SMILES [*]N[C@@H](COP(=O)([O-])OCC(C)(C)[C@@H](O)C(=O)NCCC(=O)NCCS)C([*])=O
- N6-[(2Z)-unsaturated long-chain fatty acyl]-N6-hydroxy-L-lysine (MNXM1563005; metacycM:N-Acylated-N-Hydroxy-Lysine), C19H35N2O4*, charge 0, SMILES [*]CCCCCCCCCC/C=C\C(=O)N(O)CCCC[C@H]([NH3+])C(=O)[O-]
- ATP (MNXM3; chebi:30616), C10H12N5O13P3, charge -4, SMILES NC1=NC=NC2=C1N=CN2[C@@H]1O[C@H](COP(=O)([O-])OP(=O)([O-])OP(=O)([O-])[O-])[C@@H](O)[C@H]1O
EC numbers: 6.2.1

The same reaction in each source database:
- MetaCyc RXN185E-12: N6-[(2Z)-unsaturated long-chain fatty acyl]-N6-hydroxy-L-lysine + a holo-[MbtE peptidyl-carrier protein] + ATP => N6-[(2Z)-unsaturated long-chain fatty acyl]-N6-hydroxy-L-lysyl-[MbtE peptidyl-carrier protein] + AMP + diphosphate
